Automatic matches of the figure's words to Homo sapiens gene names (unchecked): HMGB1, CGAS, CD4, GZMB, IFNAR1, STAT1, STAT3, LOXL4, CD86, CCL2

Caption: Cuproptosis in Tumor Immunity. Tumor cells undergoing cuproptosis release various DAMPs (such as ATP, HMGB1, and CRT), which promote the maturation of dendritic cells (DCs) and the activation of CD8+ effector T cells. Cuproptosis enhances antitumor immunity by modulating the cGAS-STING signaling pathway. This pathway is activated in dendritic cells by tumor cells experiencing cuproptosis, subsequently promoting the release of inflammatory mediators. Tumor cells also release lysyl oxidase-like 4 (LOXL4), which, when encountered by macrophages ex vivo, induces an immunosuppressive phenotype and activates the expression of programmed death-ligand 1 (PD-L1), further inhibiting the function of CD8+ T cells
Paper: Targeting regulated cell death: Apoptosis, necroptosis, pyroptosis, ferroptosis, and cuproptosis in anticancer immunity. Ziyu Guo, et al. J Transl Int Med. 2025 Mar 19;13(1). PMC11921819, F5
Pathway figure: Cuproptosis in Tumor Immunity
